ModelSEED biochemistry: EC 7.2.1

1 reactions.

NAD [inside] + H+ [inside] + Na+ [inside] + 2 Reduced-ferredoxins [inside] <=> NADH [inside] + Na+ [outside] + 2 Oxidized-ferredoxins [inside]
  unnamed reaction, rxn45615; EC 7.2.1.2; MetaCyc TRANS-RXN-276